methanogenesis from methanol

Organisms with evidence: Methanosarcina barkeri
Source: MetaCyc
The source copy stores no step order; order and directions below are inferred from shared metabolites.

Reactions in order:
1. methanol + a [Co(I) methanol-specific corrinoid protein] + H+ => a [methyl-Co(III) methanol-specific corrinoid protein] + H2O (EC 2.1.1.90; RXN-8095)
   enzyme: methanol:MtaC protein Co-methyltransferase [Methanosarcina barkeri], encoded by mtaB (Mbar_A0741); cofactors: Coα-[α-(5-hydroxybenzimidazolyl)]-cobamide, Zn2+; inhibited by pyridoxal 5'-phosphate
2. methyl-CoM + a [Co(I) methanol-specific corrinoid protein] + H+ <=> a [methyl-Co(III) methanol-specific corrinoid protein] + coenzyme M (EC 2.1.1.246; RXN-8096)
   enzyme: MtaC protein: coenzyme M methyltransferase [Methanosarcina barkeri], encoded by mtaA (Mbar_A1054); cofactors: Zn2+; inhibited by EGTA, o-phenanthroline, EDTA

Genes (2): mtaB, mtaA

Identifier: CO2FORM-PWY
Pathway class: C1 Compound Utilization and Assimilation; Methanogenesis
Part of: superpathway of methanogenesis
Expected taxonomic range: Euryarchaeota
